ERC1 (ELKS/RAB6-interacting/CAST family member 1)
Signalling relations curated in SPIKE. Organism: Homo sapiens.

Upstream: BIRC2 activates (+) ERC1 by polyubiquitination [Sabatel 2011, PMID 21872579] [Wu 2006, PMID 16497931]
Interacts with: NFKBIA (IP) [PMID 16189514]; RAB6B (IP) [PMID 16189514]; TWF2 (Y2H) [PMID 17145710, 17353931]; PPFIA1 (IP) [PMID 16713569]; YWHAG (Y2H) [PMID 15324660, 17145710, 17353931]